Possible Homo sapiens genes, matched automatically to the figure's text: PRKACB, PRKAR1A, OSR1, PRKACA, PRKCG, PRKAR1B, PRKCI, PRKAR2A, PRKAR2B, NR1H2, PRKCA, PRKCB, PRKACG, PRKCH, SGK1, STK39, PRKCD, PRKCZ, PRKD3, PRKCQ, NEDD4L, PRKCE

Caption: Functional role of the novel phosphorylation site serine 811 (S811).The amino (N)-terminal domain of NCC contains several key phosphorylation sites (T55/T66) that are essential for NCC activity and plasma membrane abundance. S811 acts as a dominant regulatory site for phosphorylation of T60 and T55 in NCCSV and NCC3. The various interactions of the NCC regulatory pathway are shown as green arrows (stimulatory) or red lines (inhibitory). Phosphorylation is indicated with the symbol P. The with no lysine kinases (WNKs) are capable of activating SPAK (STE20/SPS1-related, proline alanine-rich kinase) and OSR1 (oxidative stress responsive protein type 1). The hormone receptors are located in the basolateral membrane with indicated signaling pathways involving either serum glucocorticoid regulated kinase 1 (SGK1)-Nedd4-2 pathway, protein kinase A/C (PKA/PKC), or WNKs. V2R, vasopressin receptor; AT1R, angiotensin receptor 1; MR, mineralocorticoid receptor.
Paper: Role of the alternative splice variant of NCC in blood pressure control. Hila Wardak, et al. Channels (Austin). 2018;12(1):346-355. PMC6207291, Figure 2
Pathway figure: Functional role of the novel phosphorylation site serine 811 (S811).The amino (N)-terminal domain of NCC contains several key phosphorylation sites (T55/T66) that are essential for NCC activity and plasma membrane abundance
